# Acss2, acyl-CoA synthetase short-chain family member 2 (Rattus norvegicus)

Lipid-related gene in the LIPID MAPS Proteome Database (LMP013336). Gene ID 311569. UniProt G3V9U0.

Synonyms: Acas2;
Alternate names: acetyl-coenzyme A synthetase, cytoplasmic; acetyl-Coenzyme A synthetase 2 (ADP forming);
Map Location: 3q42
KEGG pathways: Carbon metabolism; Glycolysis / Gluconeogenesis; Metabolic pathways; Propanoate metabolism; Pyruvate metabolism
Reactome pathways: Biological oxidations; Ethanol oxidation; Metabolism; Phase 1 - Functionalization of compounds
GO function: acetate-CoA ligase activity (IDA)
GO process: acetate biosynthetic process (IDA); acetyl-CoA biosynthetic process (IEA); propionate biosynthetic process (IDA)
GO component: cytoplasm (IDA); nucleus (IEA)
Domains: AMP-binding enzyme C-terminal domain; AMP-binding, conserved site; AMP-dependent synthetase/ligase